Pathway figure: Emerging role of small RNAs in ovule development, a kind of magic
Paper: The emerging role of small RNAs in ovule development, a kind of magic. Rosanna Petrella, et al. Plant Reprod. 2021;34(4):335-351. PMC8566443, F2
Possible Homo sapiens genes, matched automatically to the figure's text: ACO2, AGO4, AGO2

Caption: Summary of small RNAs biogenesis and processing. a RNA polymerase II (Pol II) is required for the transcription of long primary single stranded miRNA (pri-miRNA); a hairpin structure is then formed by sequence complementarity and the pri-miRNA is cleaved by DICER-LIKE (DCL) proteins, forming the miRNA precursor (pre-miRNA); it is processed by DCL to form miRNA duplexes (Xie et al. ). miRNA duplexes are 2ʹ‑O‑methylated at both 3ʹends by HUA ENHANCER 1 (HEN1), a mechanism that protects them from degradation and uridylation; mature miRNA duplexes are recognized and cleaved by the ARGONAUTE (AGO) proteins (Vaucheret ); they are successively exported to the cytosol as AGO1:miRNA complexes (Bologna et al. ). b The canonical RNA-dependent DNA Methylation (RdDM) pathway requires Pol IV to transcribe transposable elements, RNA-DEPENDENT RNA POLYMERASE 2 (RDR2) to produce dsRNAs, DCL3 to process dsRNAs to 24-nucleotide siRNAs, which are stabilized by methylation at their 3′-OH groups by HEN1 and loaded onto AGO4, AGO6, and/or AGO9. During Pol V mediated transcription, the AGO4 recruits DOMAINS REARRANGED METHYLTRANSFERASE 2 (DRM2), that is responsible for de novo methylation at the homologous genomic sites, provoking transcriptional gene silencing (TGS). c A slightly different pathway includes the RDR6-dependent RdDM. Young transposons are initially transcribed by Pol II to produce RNAs from transposable elements. Some of these Pol II transcripts can be copied by RDR6 to produce dsRNAs, which are processed by DCL2 and DCL4 into 21–22-nucleotide siRNAs, resulting in AGO1-mediated PTGS of transposon derived RNAs. These dsRNAs can also initiate low levels of de novo DNA methylation, which initiates the canonical RdDM pathway in a manner that is dependent on AGO2, Pol V and DRM2. d Trans-acting siRNAs (ta-siRNAs). ta-siRNA biogenesis involves the targeting of a Pol II generated long non-coding TAS RNA precursor by miRNA-guided AGO cleavage (miR390-AGO7), followed by the respective synthesis (by RDR6) and stabilization (by SUPPRESSOR OF GENE SILENCING 3; SGS3) of dsRNAs. These dsRNAs are processed by DCL4 and loaded into AGO1 proteins for PTGS, while for non-canonical RdDM they are processed by DCL1, loaded into AGO4/6, can induce DNA methylation at the corresponding TAS loci (Matze and Mosher ). Ta-siRNAs biogenesis can be further controlled by the THO complex, in particular by TEX1. The THO complex is important to export the ta-siRNAs from the nucleus to the cytosol
